Left side:
- a globoside GalGb4Cer (d18:1(4E)) [β-D-Galp-(1→3)-β-D-GalpNAc-(1→3)-α-D-Galp-(1→4)-β-D-Galp-(1→4)-β-D-Glcp-(1↔1')-Cer]: CHEBI:62571; formula C51H89N2O28R, charge 0; SMILES [1*]C(=O)N[C@@H](CO[C@@H]1O[C@H](CO)[C@@H](O[C@@H]2O[C@H](CO)[C@H](O[C@H]3O[C@H](CO)[C@H](O)[C@H](O[C@@H]4O[C@H](CO)[C@H](O)[C@H](O[C@@H]5O[C@H](CO)[C@H](O)[C@H](O)[C@H]5O)[C@H]4NC(C)=O)[C@H]3O)[C@H](O)[C@H]2O)[C@H](O)[C@H]1O)[C@H](O)/C=C/CCCCCCCCCCCCC
- UDP-N-acetyl-alpha-D-glucosamine [UDP-N-acetyl-α-D-glucosamine(2−)]: CHEBI:57705; formula C17H25N3O17P2, charge -2; SMILES CC(=O)N[C@H]1[C@@H](OP(=O)([O-])OP(=O)([O-])OC[C@H]2O[C@@H](n3ccc(=O)[nH]c3=O)[C@H](O)[C@@H]2O)O[C@H](CO)[C@@H](O)[C@@H]1O
Right side:
- a globoside GlcNAc-GalGb4Cer (d18:1(4E)) [β-D-Gal-(1→3)-[β-D-GlcNAc-(1→6)]-β-D-GalNAc-(1→3)-α-D-Gal-(1→4)-β-D-Gal-(1→4)-β-D-Glc-(1↔1')-N-acylsphingosine]: CHEBI:140703; formula C59H102N3O33R, charge 0; SMILES *C(=O)N[C@@H](CO[C@@H]1O[C@H](CO)[C@@H](O[C@@H]2O[C@H](CO)[C@H](O[C@H]3O[C@H](CO)[C@H](O)[C@H](O[C@@H]4O[C@H](CO[C@@H]5O[C@H](CO)[C@@H](O)[C@H](O)[C@H]5NC(C)=O)[C@H](O)[C@H](O[C@@H]5O[C@H](CO)[C@H](O)[C@H](O)[C@H]5O)[C@H]4NC(C)=O)[C@H]3O)[C@H](O)[C@H]2O)[C@H](O)[C@H]1O)[C@H](O)/C=C/CCCCCCCCCCCCC
- UDP [UDP(3−)]: CHEBI:58223; formula C9H11N2O12P2, charge -3; SMILES O=c1ccn([C@@H]2O[C@H](COP(=O)([O-])OP(=O)([O-])[O-])[C@@H](O)[C@H]2O)c(=O)[nH]1
- H(+) [hydron]: CHEBI:15378; formula H, charge 1; SMILES [H+]
Reaction SMILES (left to right): [1*]C(=O)N[C@@H](CO[C@@H]1O[C@H](CO)[C@@H](O[C@@H]2O[C@H](CO)[C@H](O[C@H]3O[C@H](CO)[C@H](O)[C@H](O[C@@H]4O[C@H](CO)[C@H](O)[C@H](O[C@@H]5O[C@H](CO)[C@H](O)[C@H](O)[C@H]5O)[C@H]4NC(C)=O)[C@H]3O)[C@H](O)[C@H]2O)[C@H](O)[C@H]1O)[C@H](O)/C=C/CCCCCCCCCCCCC.CC(=O)N[C@H]1[C@@H](OP(=O)([O-])OP(=O)([O-])OC[C@H]2O[C@@H](N3C=CC(=O)NC3=O)[C@H](O)[C@@H]2O)O[C@H](CO)[C@@H](O)[C@@H]1O>>*C(=O)N[C@@H](CO[C@@H]1O[C@H](CO)[C@@H](O[C@@H]2O[C@H](CO)[C@H](O[C@H]3O[C@H](CO)[C@H](O)[C@H](O[C@@H]4O[C@H](CO[C@@H]5O[C@H](CO)[C@@H](O)[C@H](O)[C@H]5NC(C)=O)[C@H](O)[C@H](O[C@@H]5O[C@H](CO)[C@H](O)[C@H](O)[C@H]5O)[C@H]4NC(C)=O)[C@H]3O)[C@H](O)[C@H]2O)[C@H](O)[C@H]1O)[C@H](O)/C=C/CCCCCCCCCCCCC.O=C1C=CN([C@@H]2O[C@H](COP(=O)([O-])OP(=O)([O-])[O-])[C@@H](O)[C@H]2O)C(=O)N1.[H+]
Status: approved, chemically balanced.

Literature: PMID:2146256

These participants make up RHEA:77667: a globoside GalGb4Cer (d18:1(4E)) + UDP-N-acetyl-alpha-D-glucosamine = a globoside GlcNAc-GalGb4Cer (d18:1(4E)) + UDP + H(+)
Specific form of: a globoside GalGb4Cer + UDP-N-acetyl-alpha-D-glucosamine = a globoside GlcNAc-(beta1->6)-GalGb4Cer + UDP + H(+) (RHEA:56900)
